Transcription factor: SPEN (spen family transcriptional repressor)
Species: Homo sapiens
Database: OmniPath curated transcription factor targets

Targets, with the resources that list them (2):
- DMPK (DM1 protein kinase): CollecTRI, DoRothEA, TRRUST; PMID 21637295
- NCOR2 (nuclear receptor corepressor 2): CollecTRI, DoRothEA, TRRUST; PMID 11331609
